Organism: Homo sapiens
Modification: phosphorylation

Substrates and sites (the sources may list a subunit or partner of the modifying enzyme):
- MYC: Thr58 [REACH, SIGNOR, Sparser; PMID 32482868]
- POLR2A: Ser1616 [PhosphoSite, SIGNOR, phosphoELM; PMID 22509028]

Enzyme: BRD4
Protein name: Bromodomain-containing protein 4